D-serine degradation

Organism: Escherichia coli K-12 MG1655
Source: EcoCyc 27.1

Identifier: PWY0-1535
Pathway class: D-Amino Acid Degradation
Linked pathways: D-serine -> H+ [out] + D-serine [out] <=> H+ [in] + D-serine [in]
Evidence: experimental
References: PMID 1090588

Summary:
E. coli is able to utilize D-serine as the sole source of carbon and nitrogen for growth [PMID 1090588]. D-serine also has a bacteriostatic effect due to its effect on the biosynthesis of L-serine and pantothenate [PMID 4574697]. Detoxification of D-serine and its utilization as a carbon and nitrogen source are accomplished by a single enzyme, D-serine ammonia-lyase [PMID 14216615]. D-serine ammonia-lyase catalyzes the deamination of D-serine to form pyruvate and ammonia; expression of the enzyme is induced by D-serine [PMID 13271312, 14216615, 14216616]. 

Recently, it has been shown that the ability to utilize and/or detoxify D-serine plays a role in pathogenesis [PMID 12823810, 17088369, 17785472, 19674114].

Reactions in order:
1. D-serine => 2-aminoprop-2-enoate + H2O (RXN-15581)
   part of the overall reaction D-serine => pyruvate + ammonium
   enzyme: D-serine ammonia-lyase, encoded by dsdA (b2366); cofactors: pyridoxal 5'-phosphate; inhibited by L-serine (competitive), 2,3-diaminopropanoate (competitive), DL-allothreonine, D-threonine (competitive), O-methylserine (competitive), L-serine; Km D-serine 100 µM, D-serine 350 µM, D-serine 700 µM, D-threonine 910 µM; kcat D-serine 15.7 /s; evidence: experimental, PMID 14216615, 5327100, 5327101, 4917239, 4917240, 789365, 6406501, 3053700, 2644271, 10601247. Note: The enzyme was initially characterized in E. coli Crookes strain [PMID 12999751] and E. coli B [PMID 13271312].
2. 2-aminoprop-2-enoate => 2-iminopropanoate (RXN-15124; spontaneous)
   part of the overall reaction L-cystathionine + H2O => ammonium + pyruvate + L-homocysteine
   enzyme: cystathionine β-lyase, encoded by malY (b1622); cofactors: pyridoxal 5'-phosphate; Km L-cystine 1700 µM; evidence: experimental, PMID 7665481
   enzyme: cystathionine β-lyase, encoded by metC (b3008); cofactors: pyridoxal 5'-phosphate; inhibited by aminoethoxyvinylglycine (competitive), L-cysteine (competitive), trifluoroalanine (irreversible), trifluoroalanine; Km L-cystathionine 390 µM, O-acetyl-L-serine 2180 µM, L-cystathionine 230 µM, L-cystathionine 116 µM, L-cystathionine 40 µM, L-cystathionine 180 µM; kcat L-cystathionine 90 /s, O-acetyl-L-serine 0.28 /s, L-cystathionine 35 /s, L-cystathionine 54.5 /s, L-cystathionine 34.1 /s; evidence: experimental, PMID 3513164, 14171258, 5332398, 7049234, 3307782, 9376370, 19370061, 20014435, 21958132, 23969077, 27474741
3. 2-iminopropanoate + H2O => pyruvate + ammonium (EC 3.5.99.10; RXN-15127; spontaneous)
   enzyme: 2-iminobutanoate/2-iminopropanoate deaminase, encoded by ridA (b4243); evidence: computational, PMID 22094463

Genes (4): dsdA, malY, metC, ridA
